Ro 60-0175
organism not stated, Comparative Toxicogenomics Database, MeSH C103848

Interactions in context:
- Ro 60-0175 binds to and results in increased activity of HTR2B protein (PMID 17899022)
- Ro 60-0175 binds to and results in increased activity of HTR2C protein (PMID 11605085, 17899022, 19347958)
